small Cajal body-specific RNA 21
KEGG ortholog K28312
Symbol: SCARNA21, ACA68

## Functional classification
- KEGG Orthology (KO) > Brite Hierarchies > Protein families: genetic information processing > Spliceosome
- KEGG Orthology (KO) > Brite Hierarchies > RNA family > Non-coding RNAs
- Spliceosome > Splicing related RNAs
- Non-coding RNAs > Other eukaryotic RNA > Small Cajal body-specific RNA

## Genes in model organisms
- Homo sapiens (human): SCARNA21B, 124900541, SCARNA21
- Mus musculus (house mouse): Gm22442, Gm23386, Gm24644
- Rattus norvegicus (rat): Scarna21, 120102093

## References
- Schattner P et al. A computational screen for mammalian pseudouridylation guide H/ACA RNAs. RNA 12:15-25 (2006) PMID:16373490
- Jorjani H et al. An updated human snoRNAome. Nucleic Acids Res 44:5068-82 (2016) PMID:27174936
